Pathway figure: Omega-O-acyl ceramide structure, biosynthesis, and colocalization of enzymes and cofactors in proximity to lipid droplets
Paper: Rare skin disease helps uncover mechanisms of acyl ceramide biosynthesis. Susanne Tollinger, et al. J Lipid Res. 2025 Nov;66(11). PMC12597269, F1
Text mining of the figure suggests these Homo sapiens genes: ELOVL1, ELOVL4, CYP4F22, CERS3, PNPLA1, ABHD5, TG

Caption: Omega-O-acyl ceramide structure, biosynthesis, and colocalization of enzymes and cofactors in proximity to lipid droplets. A: Structure of omega-O-acyl ceramide. Modified from the study by Kien et al. (2). B: Current knowledge of the biosynthesis pathway. C: Putative scheme of the proximity between PNPLA1, ABHD5, lipid droplets, and perilipin (PLIN). Modified from the study by Schratter et al. (1). ABHD5, 1-acylglycerol-3-phosphate O-acyltransferase, also known as comparative gene identification-58 (CGI-58); C, carbon number; CERS3, ceramide synthase 3; CYP4F22, cytochrome P450, family 4, subfamily F, polypeptide 22; ELOV, elongation of very-long-chain fatty acid protein; PNPLA1, patatin-like phospholipase domain-containing 1; TG, triglyceride; ω, omega
